# glucosylceramidase
EC 3.2.1.45
Class: Hydrolases > Glycosylases > Glycosidases, i.e. enzymes that hydrolyse O- and S-glycosyl compounds
Systematic name: D-glucosyl-N-acylsphingosine glucohydrolase
Also called: psychosine hydrolase; glucosphingosine glucosylhydrolase; GlcCer-beta-glucosidase; beta-D-glucocerebrosidase; glucosylcerebrosidase; beta-glucosylceramidase; ceramide glucosidase; glucocerebrosidase; glucosylsphingosine beta-glucosidase; glucosylsphingosine beta-D-glucosidase

Reaction:
a D-glucosyl-N-acylsphingosine + H2O = D-glucose + a ceramide

Reactions in KEGG:
D-Glucosylsphingosine + H2O <=> D-Glucose + Sphingosine (R13178)
Glucosylceramide + H2O <=> D-Glucose + N-Acylsphingosine (R01498)

Substrates:
D-glucosyl-N-acylsphingosine; H2O

Products:
D-glucose; ceramide

Pathways:
Other glycan degradation (map00511)
Sphingolipid metabolism (map00600)
Metabolic pathways (map01100)

Comment:
Also acts on glucosylsphingosine (cf. EC 3.2.1.62 glycosylceramidase).

Orthologs:
non-lysosomal glucosylceramidase (GBA2, K17108): human GBA2; Arabidopsis AT1G33700, AT3G24180, AT4G10060, AT5G49900
glucosylceramidase (GBA, srfJ, K01201): human GBA1

History:
EC 3.2.1.45 created 1972

References:
BRADY RO et al. THE METABOLISM OF GLUCOCEREBROSIDES. I. PURIFICATION AND PROPERTIES OF A GLUCOCEREBROSIDE-CLEAVING ENZYME FROM SPLEEN TISSUE. J Biol Chem 240:39-43 (1965) PMID:14253443
Vaccaro AM et al. Characterization of human glucosylsphingosine glucosyl hydrolase and comparison with glucosylceramidase. Eur J Biochem 146:315-21 (1985) PMID:3967661
